Mepivacaine
Homo sapiens, Comparative Toxicogenomics Database, MeSH D008619

Mepivacaine results in decreased activity of protein:
- KCNQ1 (PMID 16931984)

Interactions in context:
- Mepivacaine results in decreased activity of [KCNQ1 protein binds to KCNE1 protein] (PMID 16931984)

Effects on cell and tissue processes:
- Mepivacaine results in increased apoptotic process, in Nervous System, Cell Line, Tumor (PMID 19224816)
- Mepivacaine inhibits the reaction [Platelet Activating Factor results in increased histamine secretion mediated by immunoglobulin], in Dermis (PMID 9155831)
